B-lymphocyte antigen CD19
KEGG ortholog K06465
Symbol: CD19

## Pathways
  PI3K-Akt signaling pathway (map04151)
  Hematopoietic cell lineage (map04640)
  B cell receptor signaling pathway (map04662)
  Epstein-Barr virus infection (map05169)
  Primary immunodeficiency (map05340)

## Diseases
  Common variable immunodeficiency (H00088)

## Functional classification
  KEGG Orthology (KO) > Brite Hierarchies > Protein families: signaling and cellular processes > CD molecules
  CD molecules > Proteins

## Genes in model organisms
  Homo sapiens (human): CD19
  Mus musculus (house mouse): Cd19
  Rattus norvegicus (rat): Cd19

## References
  Stamenkovic I and Seed B. CD19, the earliest differentiation antigen of the B cell lineage, bears three extracellular immunoglobulin-like domains and an Epstein-Barr virus-related cytoplasmic tail. J Exp Med 168:1205-10 (1988) PMID:2459292
